Organism: Homo sapiens
Source: CollecTRI2
Regulator class: DNA-binding transcription factor
Content: signed links from curated resources and from text mining of abstracts (ExTRI2); counts in brackets are statements of an increase or a decrease

Activated targets (32):
- CDH2 (cadherin 2): ExTRI2 (2 up, 0 down); PMID 27553355, 37818083
- CEBPA (CCAAT enhancer binding protein alpha): ExTRI2; PMID 19140222
- CHRNA9 (cholinergic receptor nicotinic alpha 9 subunit): ExTRI2; PMID 36709241
- COL1A2 (collagen type I alpha 2 chain): ExTRI2 (2 up, 0 down); PMID 31202624
- FN1 (fibronectin 1): ExTRI2; PMID 31757421
- FOXG1 (forkhead box G1): ExTRI2; PMID 22865636
- GJC3 (gap junction protein gamma 3): ExTRI2; PMID 31678351
- HCN1 (hyperpolarization activated cyclic nucleotide gated potassium channel 1): ExTRI2; PMID 30983202
- HES1 (hes family bHLH transcription factor 1): ExTRI2; PMID 28205312, 22573687
- HNF4A (hepatocyte nuclear factor 4 alpha): ExTRI2; PMID 19140222
- ID1 (inhibitor of DNA binding 1): ExTRI2 (3 up, 0 down); PMID 37818083, 33744299
- JDP2 (Jun dimerization protein 2): ExTRI2, NTNU Curated (4 up, 0 down); PMID 24394418
- LHX2 (LIM homeobox 2): ExTRI2; PMID 22865636
- MMP2 (matrix metallopeptidase 2): ExTRI2; PMID 35145908
- MMP9 (matrix metallopeptidase 9): ExTRI2; PMID 35145908
- NANOG (Nanog homeobox): ExTRI2 (2 up, 1 down); PMID 24472544, 19571885, 35610614
- NEUROD1 (neuronal differentiation 1): ExTRI2; PMID 31493044
- NOS1 (nitric oxide synthase 1): ExTRI2; PMID 33444816
- PAX6 (paired box 6): ExTRI2; PMID 22865636
- POU5F1 (POU class 5 homeobox 1): ExTRI2 (2 up, 0 down); PMID 20734354, 35610614, 19571885
- RAX (retina and anterior neural fold homeobox): ExTRI2; PMID 22865636
- SHOX2 (SHOX homeobox 2): ExTRI2 (2 up, 0 down); PMID 33975000, 30983202
- SNAI1 (snail family transcriptional repressor 1): ExTRI2 (2 up, 0 down); PMID 31757421, 35145908
- SNAI2 (snail family transcriptional repressor 2): ExTRI2 (3 up, 0 down); PMID 30697731, 31757421, 35145908
- SOX2 (SRY-box transcription factor 2): ExTRI2; PMID 35610614
- TBX1 (T-box transcription factor 1): ExTRI2; PMID 22116936
- TNF (tumor necrosis factor): ExTRI2 (2 up, 0 down); PMID 31934126
- TWIST1 (twist family bHLH transcription factor 1): ExTRI2; PMID 30697731, 35145908
- VEGFA (vascular endothelial growth factor A): ExTRI2 (2 up, 0 down); PMID 35846885
- VEGFB (vascular endothelial growth factor B): ExTRI2; PMID 35846885
- VEGFC (vascular endothelial growth factor C): ExTRI2; PMID 35846885
- VIM (vimentin): ExTRI2 (3 up, 0 down); PMID 27553355, 37818083, 35145908

Repressed targets (50):
- TBX18 (T-box transcription factor 18): ExTRI2 (1 up, 1 down); PMID 18467625, 30983202
- NKX2-5 (NK2 homeobox 5): ExTRI2; PMID 25145359
- VAX2 (ventral anterior homeobox 2): ExTRI2; PMID 17173667
- BMPER (BMP binding endothelial regulator): ExTRI2; PMID 30478225
- CDKN1C (cyclin dependent kinase inhibitor 1C): ExTRI2 (0 up, 4 down); PMID 29511350, 32966862
- PTEN (phosphatase and tensin homolog): ExTRI2, NTNU Curated (0 up, 6 down); PMID 23082988
- NPPA (natriuretic peptide A): ExTRI2, GEREDB (0 up, 4 down); PMID 15158141, 18444963, 18467625
- SHISA2 (shisa family member 2): ExTRI2; PMID 30478225
- TBX2 (T-box transcription factor 2): ExTRI2, GEREDB (0 up, 7 down); PMID 11867218, 30979887, 18829543, 25371204, 22116936
- SPP1 (secreted phosphoprotein 1): ExTRI2, NTNU Curated (0 up, 2 down); PMID 21455926
- E2F7 (E2F transcription factor 7): ExTRI2; PMID 35867815
- MLIP (muscular LMNA interacting protein): ExTRI2; PMID 18444963
- SHH (sonic hedgehog signaling molecule): ExTRI2 (0 up, 5 down); PMID 23674600, 26321924
- CDKN2D (cyclin dependent kinase inhibitor 2D): ExTRI2 (0 up, 2 down); PMID 18025091, 17630961
- PVT1 (Pvt1 oncogene): ExTRI2 (1 up, 1 down); PMID 35971932
- GJA3 (gap junction protein alpha 3): ExTRI2; PMID 18285513
- CDKN1A (cyclin dependent kinase inhibitor 1A): ExTRI2, TRRUST, SIGNOR, GEREDB (0 up, 17 down); PMID 20624445, 25211658, 27110270, 18025091, 18444963, 27720610, 18829543, 21779450 and 2 more
- CD19 (CD19 molecule): ExTRI2; PMID 34807923
- DKK2 (dickkopf Wnt signaling pathway inhibitor 2): ExTRI2; PMID 30478225
- CXCL12 (C-X-C motif chemokine ligand 12): ExTRI2; PMID 30478225
- SCN8A (sodium voltage-gated channel alpha subunit 8): ExTRI2; PMID 32046907
- HNF1B (HNF1 homeobox B): ExTRI2, GEREDB (0 up, 2 down); PMID 19140222
- SUB1 (SUB1 regulator of transcription): ExTRI2; PMID 18444963
- ONECUT1 (one cut homeobox 1): ExTRI2, GEREDB (0 up, 2 down); PMID 19140222
- RPP14 (ribonuclease P/MRP subunit p14): ExTRI2 (0 up, 2 down); PMID 20624445, 22865636
- SCN10A (sodium voltage-gated channel alpha subunit 10): ExTRI2 (1 up, 1 down); PMID 22706305
- E2F8 (E2F transcription factor 8): ExTRI2; PMID 35867815
- YAP1 (Yes1 associated transcriptional regulator): ExTRI2 (1 up, 2 down); PMID 33577921
- TP53 (tumor protein p53): ExTRI2, GEREDB; PMID 12032820
- SP7 (Sp7 transcription factor): ExTRI2, GEREDB (0 up, 3 down); PMID 19115250
- NFKBIB (NFKB inhibitor beta): ExTRI2 (0 up, 3 down); PMID 34807923, 22039763, 22865636
- S100A9 (S100 calcium binding protein A9): ExTRI2; PMID 22039763
- CDKN1B (cyclin dependent kinase inhibitor 1B): ExTRI2; PMID 27720610
- PLD1 (phospholipase D1): ExTRI2; PMID 33577921
- SHISA3 (shisa family member 3): ExTRI2, GOA (0 up, 2 down); PMID 27720610
- PDX1 (pancreatic and duodenal homeobox 1): ExTRI2; PMID 34653400
- FRZB (frizzled related protein): ExTRI2, GOA (0 up, 2 down); PMID 27720610
- IL23A (interleukin 23 subunit alpha): ExTRI2 (0 up, 3 down); PMID 11748239, 18356246
- CDKN2A (cyclin dependent kinase inhibitor 2A): ExTRI2, TRRUST, GOA, SIGNOR, GEREDB, NTNU Curated (0 up, 28 down); PMID 15300007, 20624445, 25211658, 11748239, 18245468, 18356246, 15781639, 17265068 and 9 more
- RUNX2 (RUNX family transcription factor 2): ExTRI2, GEREDB (0 up, 3 down); PMID 19115250, 21455926
- IBSP (integrin binding sialoprotein): GEREDB; PMID 19115250
- GJA1 (gap junction protein alpha 1): ExTRI2, NTNU Curated (0 up, 3 down); PMID 18285513, 18467625
- GJA5 (gap junction protein alpha 5): ExTRI2, GEREDB, NTNU Curated (0 up, 5 down); PMID 18467625, 15158141, 18444963, 19096026
- GLI3 (GLI family zinc finger 3): ExTRI2; PMID 19828084, 25453830, 27046536
- BMP4 (bone morphogenetic protein 4): ExTRI2 (1 up, 1 down); PMID 17028893, 31493044
- TBX20 (T-box transcription factor 20): ExTRI2; PMID 18467625
- SCN5A (sodium voltage-gated channel alpha subunit 5): ExTRI2 (0 up, 4 down); PMID 22706305, 32046907
- HCN4 (hyperpolarization activated cyclic nucleotide gated potassium channel 4): ExTRI2 (1 up, 1 down); PMID 24825544, 30983202
- CDH1 (cadherin 1): ExTRI2, SIGNOR, GEREDB, NTNU Curated (0 up, 26 down); PMID 25595898, 20624445, 18829543, 23190890, 24316392, 29295731, 27553355, 30151243 and 3 more
- BGLAP (bone gamma-carboxyglutamate protein): ExTRI2, GEREDB (0 up, 2 down); PMID 19115250

Targets with no sign in the literature, given a positive sign by the database's default rules (20):
- CHRNA7 (cholinergic receptor nicotinic alpha 7 subunit): ExTRI2; PMID 36709241
- HEY1 (hes related family bHLH transcription factor with YRPW motif 1): ExTRI2; PMID 22573687
- LOX (lysyl oxidase): ExTRI2; PMID 35971932
- HEY2 (hes related family bHLH transcription factor with YRPW motif 2): ExTRI2; PMID 22573687
- MIR30A (microRNA 30a): ExTRI2; PMID 35971932
- EOMES (eomesodermin): ExTRI2; PMID 23584530
- NKX2-2 (NK2 homeobox 2): ExTRI2; PMID 34653400
- ETV4 (ETS variant transcription factor 4): ExTRI2; PMID 30223900
- AGRP (agouti related neuropeptide): ExTRI2; PMID 32694784
- JAG1 (jagged canonical Notch ligand 1): ExTRI2; PMID 22573687
- GATA3 (GATA binding protein 3): ExTRI2; PMID 19828084
- CARTPT (CART prepropeptide): ExTRI2; PMID 32694784
- MEF2C (myocyte enhancer factor 2C): ExTRI2; PMID 30223900
- DPPA3 (developmental pluripotency associated 3): ExTRI2; PMID 26095607
- NEUROG3 (neurogenin 3): ExTRI2; PMID 34653400
- POMC (proopiomelanocortin): ExTRI2; PMID 7207671, 32694784
- INA (internexin neuronal intermediate filament protein alpha): ExTRI2; PMID 32046907
- HES5 (hes family bHLH transcription factor 5): ExTRI2; PMID 22573687
- NPY (neuropeptide Y): ExTRI2; PMID 32694784
- CTNNB1 (catenin beta 1): ExTRI2; PMID 32808927

Regulator: TBX3 (T-box transcription factor 3)
